ModelSEED biochemistry: EC 4.5.1

19 reactions.

1,1-Dichloro-2,2-bis(4'-chlorophenyl)ethane chloride-lyase (rxn03685): DDD <=> H+ + Cl- + DDMU. EC 4.5.1.-; KEGG R05384
1-Chloro-2,2-bis(4'-chlorophenyl)ethane chloride-lyase (rxn03686): DDMS <=> H+ + Cl- + DDNU. EC 4.5.1.-; KEGG R05385
gamma-hexachlorocyclohexane chloride-lyase (rxn03687): Benzene hexachloride <=> H+ + Cl- + gamma-Pentachlorocyclohexene. EC 4.5.1.-; KEGG R05386; MetaCyc LINA1-RXN; Rhea 45480, 45481, 45482, 45483
gamma-pentachlorocyclohexene chloride-lyase (rxn03688): gamma-Pentachlorocyclohexene <=> H+ + Cl- + 1,3,4,6-Tetrachloro-1,4-cyclohexadiene. EC 4.5.1.-; KEGG R05387; MetaCyc LINA2-RXN; Rhea 12152, 12153, 12154, 12155
5-Chloro-1,2,4-trihydroxybenzene chloride-lyase (rxn03689): 5-Chloro-1,2,4-trihydroxybenzene => Hydroxybenzoquinone. EC 4.5.1.-; not balanced as written (MI:Cl:-1/H:-2|CI:-1)
5-Chloro-1,2,4-trihydroxybenzene chloride-lyase (rxn06908): 5-Chloro-1,2,4-trihydroxybenzene => 2 H+ + Cl- + Hydroxybenzoquinone. EC 4.5.1.-; KEGG R05388; MetaCyc RXN-10136; also called 5-chlorohydroxyquinol dechlorinase
LINA1-RXN.p (rxn20036): Benzene hexachloride <=> H+ + Cl- + gamma-Pentachlorocyclohexene. EC 4.5.1.-; KEGG R05386; MetaCyc LINA1-RXN; Rhea 45480, 45481, 45482, 45483; also called gamma-Hexachlorocyclohexane chloride-lyase; gamma-hexachlorocyclohexane chloride-lyase; obsolete duplicate of rxn03687
LINA2-RXN.p (rxn20037): gamma-Pentachlorocyclohexene <=> H+ + Cl- + 1,3,4,6-Tetrachloro-1,4-cyclohexadiene. EC 4.5.1.-; KEGG R05387; MetaCyc LINA2-RXN; Rhea 12152, 12153, 12154, 12155; also called gamma-Pentachlorocyclohexene chloride-lyase; gamma-pentachlorocyclohexene chloride-lyase; obsolete duplicate of rxn03688
1,1,1-Trichloro-2,2-bis(4-chlorophenyl)ethane chloride-lyase (rxn03116): DDT <=> H+ + Cl- + DDE. EC 4.5.1.1; KEGG R04522; MetaCyc DDT-DEHYDROCHLORINASE-RXN; Rhea 19217, 19218, 19219, 19220; also called 1,1,1-trichloro-2,2-bis(4-chlorophenyl)ethane chloride-lyase [1,1-dichloro-2,2-bis(4-chlorophenyl)ethylene-forming]; DDT-ase; DDT-dehydrochlorinase; DDTase
3-Chloro-D-alanine chloride-lyase (deaminating) (rxn00759): H2O + 3-Chloro-D-alanine <=> NH3 + Pyruvate + H+. EC 4.5.1.2; dG'0 9.9 +/- 1.3 kcal/mol (Group contribution); not balanced as written (MI:Cl:-1|CI:1)
3-chloro-D-alanine chloride-lyase (deaminating; pyruvate-forming) (rxn05922): H2O + 3-Chloro-D-alanine <=> NH3 + Pyruvate + H+ + Cl-. EC 4.5.1.2; KEGG R01031; also called 3-chloro-D-alanine chloride-lyase (deaminating; pyruvate-forming)
3-chloro-L-alanine chloride-lyase (deaminating; pyruvate-forming) (rxn05923): NH3 + Pyruvate + H+ + Cl- <=> H2O + 3-Chloro-L-alanine. EC 4.5.1.2; KEGG R01032; MetaCyc 3-CHLORO-D-ALANINE-DEHYDROCHLORINASE-RXN; Rhea 18873, 18874, 18875, 18876; also called 3-chloro-D-alanine chloride-lyase (deaminating); 3-chloro-D-alanine chloride-lyase (deaminating, pyruvate-forming); 3-chloro-D-alanine dehydrochlorinase; 3-chloro-L-alanine chloride-lyase (deaminating
3-Chloro-L-alanine chloride-lyase (adding thioglycolate) (rxn06551): Thioglycolate + 3-Chloro-L-alanine <=> H+ + Cl- + L-Carbocisteine. EC 4.5.1.2, 4.5.1.5; KEGG R04003; MetaCyc ALADEHYDCHLORO-RXN
dichloromethane chloride-lyase (adding H2O; chloride-hydrolysing; formaldehyde-forming) (rxn00428): Formaldehyde + 2 H+ + 2 Cl- => H2O + Dichloromethane. EC 4.5.1.3; KEGG R00603; MetaCyc DICHLOROMETHANE-DEHALOGENASE-RXN; Rhea 15397, 15398, 15399, 15400; also called Dichloromethane chloride-lyase (chloride-hydrolysing); dichloromethane chloride-lyase (adding H2O, chloride-hydrolysing, formaldehyde-forming); dichloromethane chloride-lyase (adding H2O; chloride-hydrolysing
L-2-Amino-4-chloropent-4-enoate chloride-lyase (deaminating) (rxn01897): H2O + L-2-Amino-4-chloropent-4-enoate <=> NH3 + H+ + Oxopent-4-enoate. EC 4.5.1.4; not balanced as written (MI:Cl:-1|CI:1)
L-2-Amino-4-chloropent-4-enoate chloride-lyase (deaminating) (rxn06188): H2O + L-2-Amino-4-chloropent-4-enoate <=> NH3 + H+ + Cl- + Oxopent-4-enoate. EC 4.5.1.4; KEGG R02605; Rhea 11620, 11621, 11622, 11623
L-2-amino-4-chloropent-4-enoate chloride-lyase (deaminating) (rxn18962): H2O + L-2-Amino-4-chloropent-4-enoate <=> NH3 + H+ + Cl- + 2-keto-4-pentenoate. EC 4.5.1.4; MetaCyc 4.5.1.4-RXN; also called 2-oxopent-4-enoate-forming); L-2-amino-4-chloro-4-pentenoate dehalogenase; L-2-amino-4-chloropent-4-enoate chloride-lyase (adding H2O; L-2-amino-4-chloropent-4-enoate chloride-lyase (adding water, deaminating, 2-oxopent-4-enoate-forming)
3-Chloro-L-alanine chloride-lyase (adding thioglycolate) (rxn02813): H+ + L-Carbocisteine => Thioglycolate + 3-Chloro-L-alanine. EC 4.5.1.5; not balanced as written (MI:Cl:-1|CI:1)
S-carboxymethyl-L-cysteine synthase (rxn27096): Thioglycolate + 3-Chloro-D-alanine <=> H+ + Cl- + (L)-2-Amino-3-(carboxymethylthio)propionic acid. EC 4.5.1.5; MetaCyc S-CARBOXYMETHYLCYSTEINE-SYNTHASE-RXN; Rhea 22868, 22869, 22870, 22871; also called 3-chloro-L-alanine chloride-lyase (adding thioglycolate, S-carboxymethyl-L-cysteine-forming); S-carboxymethylcysteine synthase